Equation: a 2'-deoxyribonucleoside 5'-diphosphate + ATP = a 2'-deoxyribonucleoside 5'-triphosphate + ADP
Left side:
- a 2'-deoxyribonucleoside 5'-diphosphate [2'-deoxyribonucleoside 5'-diphosphate(3−)]: CHEBI:73316; formula C5H8O9P2R, charge -3; SMILES *[C@H]1C[C@H](O)[C@@H](COP(=O)([O-])OP(=O)([O-])[O-])O1
- ATP [ATP(4−)]: CHEBI:30616; formula C10H12N5O13P3, charge -4; SMILES Nc1ncnc2c1ncn2[C@@H]1O[C@H](COP(=O)([O-])OP(=O)([O-])OP(=O)([O-])[O-])[C@@H](O)[C@H]1O
Right side:
- a 2'-deoxyribonucleoside 5'-triphosphate [2'-deoxyribonucleoside 5'-triphosphate(4−)]: CHEBI:61560; formula C5H8O12P3R, charge -4; SMILES *[C@H]1C[C@H](O)[C@@H](COP(=O)([O-])OP(=O)([O-])OP(=O)([O-])[O-])O1
- ADP [ADP(3−)]: CHEBI:456216; formula C10H12N5O10P2, charge -3; SMILES Nc1ncnc2c1ncn2[C@@H]1O[C@H](COP(=O)([O-])OP(=O)([O-])[O-])[C@@H](O)[C@H]1O
Reaction SMILES (left to right): *[C@H]1C[C@H](O)[C@@H](COP(=O)([O-])OP(=O)([O-])[O-])O1.NC1=NC=NC2=C1N=CN2[C@@H]1O[C@H](COP(=O)([O-])OP(=O)([O-])OP(=O)([O-])[O-])[C@@H](O)[C@H]1O>>*[C@H]1C[C@H](O)[C@@H](COP(=O)([O-])OP(=O)([O-])OP(=O)([O-])[O-])O1.NC1=NC=NC2=C1N=CN2[C@@H]1O[C@H](COP(=O)([O-])OP(=O)([O-])[O-])[C@@H](O)[C@H]1O
Status: approved, chemically balanced.
General form of 6 reaction(s):
- dADP + ATP = dATP + ADP (RHEA:27674)
- dCDP + ATP = dCTP + ADP (RHEA:27678)
- dTDP + ATP = dTTP + ADP (RHEA:27682)
- dGDP + ATP = dGTP + ADP (RHEA:27690)
- dUDP + ATP = dUTP + ADP (RHEA:28582)
- dIDP + ATP = dITP + ADP (RHEA:30939)

- Merluccius polli (Benguela hake) (Merluccius cadenati): nme2 (P85283; physiological direction left-to-right; by similarity)
- Merluccius polylepis (Southern hake) (Merluccius australis polylepis): nme2 (P85287; physiological direction left-to-right; by similarity)
- Merluccius productus (North Pacific hake) (Merlangus productus): nme2 (P85289; physiological direction left-to-right; by similarity)
- Merluccius senegalensis (Senegalese hake) (Merluccius merluccius senegalensis): nme2 (P85282; physiological direction left-to-right; by similarity)
- Mesembryanthemum crystallinum (Common ice plant) (Cryophytum crystallinum): NDKP1 (O81372)
- Mesocricetus auratus (Golden hamster): Ak1 (P86195; by similarity)
- Mesorhizobium japonicum (strain LMG 29417 / CECT 9101 / MAFF 303099) (Mesorhizobium loti (strain MAFF 303099)): ndk (Q984N8; by sequence model)
- Metallosphaera sedula (strain ATCC 51363 / DSM 5348 / JCM 9185 / NBRC 15509 / TH2): ndk (A4YCQ4; by sequence model)
- Methanobrevibacter smithii (strain ATCC 35061 / DSM 861 / OCM 144 / PS): ndk (A5UJN0; by sequence model)
- Methanocaldococcus jannaschii (strain ATCC 43067 / DSM 2661 / JAL-1 / JCM 10045 / NBRC 100440) (Methanococcus jannaschii): ndk (Q58661; by sequence model)
- Methanocella arvoryzae (strain DSM 22066 / NBRC 105507 / MRE50): ndk (Q0W8X1; by sequence model)
- Methanococcoides burtonii (strain DSM 6242 / NBRC 107633 / OCM 468 / ACE-M): ndk (Q12Z94; by sequence model)
- Methanococcus maripaludis (strain DSM 14266 / JCM 13030 / NBRC 101832 / S2 / LL): ndk (Q6M0I7; by sequence model)
- Methanocorpusculum labreanum (strain ATCC 43576 / DSM 4855 / Z): ndk (A2STK8; by sequence model)
- Methanoculleus marisnigri (strain ATCC 35101 / DSM 1498 / JR1): ndk (A3CTF1; by sequence model)
- Methanopyrus kandleri (strain AV19 / DSM 6324 / JCM 9639 / NBRC 100938): ndk (Q8TV10; by sequence model)
- Methanoregula boonei (strain DSM 21154 / JCM 14090 / 6A8): ndk (A7I644; by sequence model)
- Methanosarcina acetivorans (strain ATCC 35395 / DSM 2834 / JCM 12185 / C2A): ndk (Q8TQL6; by sequence model)
- Methanosarcina barkeri (strain Fusaro / DSM 804): ndk (Q466D4; by sequence model)
- Methanosarcina mazei (strain ATCC BAA-159 / DSM 3647 / Goe1 / Go1 / JCM 11833 / OCM 88) (Methanosarcina frisia): ndk (Q8PU77; by sequence model)
- Methanosphaera stadtmanae (strain ATCC 43021 / DSM 3091 / JCM 11832 / MCB-3): ndk (Q2NGM5; by sequence model)
- Methanosphaerula palustris (strain ATCC BAA-1556 / DSM 19958 / E1-9c): ndk (B8GKL6; by sequence model)
- Methanospirillum hungatei JF-1 (strain ATCC 27890 / DSM 864 / NBRC 100397 / JF-1): ndk (Q2FRE6; by sequence model)
- Methanothermobacter thermautotrophicus (strain ATCC 29096 / DSM 1053 / JCM 10044 / NBRC 100330 / Delta H) (Methanobacterium thermoautotrophicum): ndk (O26358; by sequence model)
- Methylibium petroleiphilum (strain ATCC BAA-1232 / LMG 22953 / PM1): ndk (A2SHB9; by sequence model)
- Methylobacillus flagellatus (strain ATCC 51484 / DSM 6875 / VKM B-1610 / KT): ndk (Q1H0U5; by sequence model)
- Methylobacterium nodulans (strain LMG 21967 / CNCM I-2342 / ORS 2060): ndk (B8IH88; by sequence model)
- Methylobacterium radiotolerans (strain ATCC 27329 / DSM 1819 / JCM 2831 / NBRC 15690 / NCIMB 10815 / 0-1): ndk (B1LUB9; by sequence model)
- Methylobacterium sp. (strain 4-46): ndk (B0UIS8; by sequence model)
- Methylocella silvestris (strain DSM 15510 / CIP 108128 / LMG 27833 / NCIMB 13906 / BL2): ndk (B8EJZ0; by sequence model)
- Methylococcus capsulatus (strain ATCC 33009 / NCIMB 11132 / Bath): ndk (Q603C1; by sequence model)
- Methylorubrum extorquens (strain CM4 / NCIMB 13688) (Methylobacterium extorquens): ndk (B7KYC5; by sequence model)
- Methylorubrum extorquens (strain PA1) (Methylobacterium extorquens): ndk (A9W4A4; by sequence model)
- Methylorubrum populi (strain ATCC BAA-705 / NCIMB 13946 / BJ001) (Methylobacterium populi): ndk (B1ZKE5; by sequence model)
- Microcystis aeruginosa (strain NIES-843 / IAM M-2473): ndk (B0JHT4; by sequence model)
- Moorella thermoacetica (strain ATCC 39073 / JCM 9320): ndk (Q2RM94; by sequence model)
- Mycobacterium avium (strain 104): ndk (A0QDG6; by sequence model)
- Mycobacterium bovis (strain ATCC BAA-935 / AF2122/97): ndk (P84283; by sequence model)
- Mycobacterium bovis (strain BCG / Pasteur 1173P2): ndk (A1KLE1; by sequence model)
- Mycobacterium bovis (strain BCG / Tokyo 172 / ATCC 35737 / TMC 1019): ndk (C1AER2; by sequence model)
- Mycobacterium leprae (strain Br4923): ndk (B8ZRN7; by sequence model)
- Mycobacterium leprae (strain TN): ndk (Q9CBZ0; by sequence model)
- Mycobacterium marinum (strain ATCC BAA-535 / M): ndk (B2HMG5; by sequence model)
- Mycobacterium sp. (strain MCS): ndk (Q1B625; by sequence model)
- Mycobacterium tuberculosis (strain ATCC 25177 / H37Ra): ndk (A5U5E1; by sequence model)
- Mycobacterium tuberculosis (strain ATCC 25618 / H37Rv): ndkA (P9WJH7; by sequence model)
- Mycobacterium tuberculosis (strain CDC 1551 / Oshkosh): ndkA (P9WJH6; by sequence model)
- Mycobacterium ulcerans (strain Agy99): ndk (A0PU19; by sequence model)
- Mycobacteroides abscessus (strain ATCC 19977 / DSM 44196 / CCUG 20993 / CIP 104536 / JCM 13569 / NCTC 13031 / TMC 1543 / L948) (Mycobacterium abscessus): ndk (B1MMX9; by sequence model)
- Mycolicibacterium gilvum (strain PYR-GCK) (Mycobacterium gilvum (strain PYR-GCK)): ndk (A4T2J0; by sequence model)
- Mycolicibacterium paratuberculosis (strain ATCC BAA-968 / K-10) (Mycobacterium paratuberculosis): ndk (Q73XP1; by sequence model)
- Mycolicibacterium vanbaalenii (strain DSM 7251 / JCM 13017 / BCRC 16820 / KCTC 9966 / NRRL B-24157 / PYR-1) (Mycobacterium vanbaalenii): ndk (A1TC25; by sequence model)
- Myxococcus xanthus: ndk (P15266; by sequence model)
- Myxococcus xanthus (strain DK1622): ndk (Q1D6I7; by sequence model)
- Natronomonas pharaonis (strain ATCC 35678 / DSM 2160 / CIP 103997 / JCM 8858 / NBRC 14720 / NCIMB 2260 / Gabara) (Halobacterium pharaonis): ndk (Q3IPM6; by sequence model)
- Neisseria gonorrhoeae (strain NCCP11945): ndk (B4RMG0; by sequence model)
- Neisseria meningitidis serogroup A / serotype 4A (strain DSM 15465 / Z2491): ndk (P65532; by sequence model)
- Neisseria meningitidis serogroup B (strain ATCC BAA-335 / MC58): ndk (P65533; by sequence model)
- Neisseria meningitidis serogroup C / serotype 2a (strain ATCC 700532 / DSM 15464 / FAM18): ndk (A1KUD5; by sequence model)
- Neurospora crassa (strain ATCC 24698 / 74-OR23-1A / CBS 708.71 / DSM 1257 / FGSC 987): ndk-1 (Q9UUY8)
- Nicotiana tabacum (Common tobacco): (Q56E62; curator inference); NDPK2 (Q852S5; curator inference)
- Nitratidesulfovibrio vulgaris (strain ATCC 29579 / DSM 644 / CCUG 34227 / NCIMB 8303 / VKM B-1760 / Hildenborough) (Desulfovibrio vulgaris): ndk (Q729L7; by sequence model)
- Nitratidesulfovibrio vulgaris (strain DP4) (Desulfovibrio vulgaris): ndk (A1VBY0; by sequence model)
- Nitratidesulfovibrio vulgaris (strain DSM 19637 / Miyazaki F) (Desulfovibrio vulgaris): ndk (B8DNF4; by sequence model)
- Nitratiruptor sp. (strain SB155-2): ndk (A6Q200; by sequence model)
- Nitrobacter hamburgensis (strain DSM 10229 / NCIMB 13809 / X14): ndk (Q1QLH8; by sequence model)
- Nitrobacter winogradskyi (strain ATCC 25391 / DSM 10237 / CIP 104748 / NCIMB 11846 / Nb-255): ndk (Q3SS79; by sequence model)
- Nitrosococcus oceani (strain ATCC 19707 / BCRC 17464 / JCM 30415 / NCIMB 11848 / C-107): ndk (Q3JCN5; by sequence model)
- Nitrosomonas europaea (strain ATCC 19718 / CIP 103999 / KCTC 2705 / NBRC 14298): ndk (Q82XV5; by sequence model)
- Nitrosomonas eutropha (strain DSM 101675 / C91 / Nm57): ndk (Q0AE38; by sequence model)
- Nitrosospira multiformis (strain ATCC 25196 / NCIMB 11849 / C 71): ndk (Q2Y6F2; by sequence model)
- Nocardia farcinica (strain IFM 10152): ndk (Q5Z045; by sequence model)
- Nocardioides sp. (strain ATCC BAA-499 / JS614): ndk (A1SMD1; by sequence model)
- Nostoc punctiforme (strain ATCC 29133 / PCC 73102): ndk (B2IX22; by sequence model)
- Nostoc sp. (strain PCC 7120 / SAG 25.82 / UTEX 2576): ndk (Q8YRP2; by sequence model)
- Novosphingobium aromaticivorans (strain ATCC 700278 / DSM 12444 / CCUG 56034 / CIP 105152 / NBRC 16084 / F199): ndk (Q2G9Y4; by sequence model)
- Oceanobacillus iheyensis (strain DSM 14371 / CIP 107618 / JCM 11309 / KCTC 3954 / HTE831): ndk (Q8EQB4; by sequence model)
- Oleidesulfovibrio alaskensis (strain ATCC BAA-1058 / DSM 17464 / G20) (Desulfovibrio alaskensis): ndk (Q312A8; by sequence model)
- Orientia tsutsugamushi (strain Boryong) (Rickettsia tsutsugamushi): ndk (A5CF69; by sequence model)
- Orientia tsutsugamushi (strain Ikeda) (Rickettsia tsutsugamushi): ndk (B3CVG2; by sequence model)
- Oryctolagus cuniculus (Rabbit): AK1 (P00569; by similarity)
- Oryza sativa subsp. indica (Rice): NDKR (A6N0M9)
- Oryza sativa subsp. japonica (Rice): NDKR (Q07661)
- Parabacteroides distasonis (strain ATCC 8503 / DSM 20701 / CIP 104284 / JCM 5825 / NCTC 11152): ndk (A6LCB6; by sequence model)
- Paraburkholderia phymatum (strain DSM 17167 / CIP 108236 / LMG 21445 / STM815) (Burkholderia phymatum): ndk (B2JIV4; by sequence model)
- Paraburkholderia phytofirmans (strain DSM 17436 / LMG 22146 / PsJN) (Burkholderia phytofirmans): ndk (B2SXT3; by sequence model)
- Paraburkholderia xenovorans (strain LB400): ndk (Q13X25; by sequence model)
- Paracidovorax citrulli (strain AAC00-1) (Acidovorax citrulli): ndk (A1TM23; by sequence model)
- Paracoccus denitrificans (strain Pd 1222): ndk (A1B2U9; by sequence model)
- Parafrankia sp. (strain EAN1pec): ndk (A8L1W8; by sequence model)
- Parasynechococcus marenigrum (strain WH8102): ndk (Q7U3S1; by sequence model)
- Parvibaculum lavamentivorans (strain DS-1 / DSM 13023 / NCIMB 13966): ndk (A7HYF4; by sequence model)
- Pasteurella multocida (strain Pm70): ndk (Q9CM17; by sequence model)
- Pectobacterium atrosepticum (strain SCRI 1043 / ATCC BAA-672) (Erwinia carotovora subsp. atroseptica): ndk (Q6D272; by sequence model)
- Pectobacterium carotovorum subsp. carotovorum (strain PC1): ndk (C6DBH8; by sequence model)
- Pelobacter propionicus (strain DSM 2379 / NBRC 103807 / OttBd1): ndk (A1AU17; by sequence model)
- Pelodictyon phaeoclathratiforme (strain DSM 5477 / BU-1): ndk (B4SC92; by sequence model)
- Pelotomaculum thermopropionicum (strain DSM 13744 / JCM 10971 / SI): ndk (A5D5U8; by sequence model)
- Persephonella marina (strain DSM 14350 / EX-H1): ndk (C0QS47; by sequence model)
- Phenylobacterium zucineum (strain HLK1): ndk (B4RCP4; by sequence model)
- Photobacterium profundum (strain SS9): ndk (Q6LU53; by sequence model)
- Photorhabdus laumondii subsp. laumondii (strain DSM 15139 / CIP 105565 / TT01) (Photorhabdus luminescens subsp. laumondii): ndk (Q7N710; by sequence model)
- Picosynechococcus sp. (strain ATCC 27264 / PCC 7002 / PR-6) (Agmenellum quadruplicatum): ndk (B1XIE7; by sequence model)
- Picrophilus torridus (strain ATCC 700027 / DSM 9790 / JCM 10055 / NBRC 100828 / KAW 2/3): ndk (Q6KZI4; by sequence model)
- Pisum sativum (Garden pea) (Lathyrus oleraceus): NDPK1 (P47922); NDPK2 (P47923)
- Polaromonas naphthalenivorans (strain CJ2): ndk (A1VNF0; by sequence model)
- Polaromonas sp. (strain JS666 / ATCC BAA-500): ndk (Q12AB4; by sequence model)
- Polynucleobacter asymbioticus (strain DSM 18221 / CIP 109841 / QLW-P1DMWA-1) (Polynucleobacter necessarius subsp. asymbioticus): ndk (A4SYE3; by sequence model)
- Polynucleobacter necessarius subsp. necessarius (strain STIR1): ndk (B1XU72; by sequence model)
- Pongo abelii (Sumatran orangutan) (Pongo pygmaeus abelii): AK4 (Q5R421; by similarity); NME1 (Q5RC56; physiological direction left-to-right; by similarity); NME2 (Q5RFH3; physiological direction left-to-right; by similarity)
- Prochlorococcus marinus (strain AS9601): ndk (A2BNH4; by sequence model)
- Prochlorococcus marinus (strain MIT 9211): ndk (A9B9E7; by sequence model)
- Prochlorococcus marinus (strain MIT 9215): ndk (A8G244; by sequence model)
- Prochlorococcus marinus (strain MIT 9301): ndk (A3PA97; by sequence model)
- Prochlorococcus marinus (strain MIT 9303): ndk (A2CDK0; by sequence model)
- Prochlorococcus marinus (strain MIT 9312): ndk (Q31DD7; by sequence model)
- Prochlorococcus marinus (strain MIT 9313): ndk (Q7V425; by sequence model)
- Prochlorococcus marinus (strain MIT 9515): ndk (A2BU01; by sequence model)
- Prochlorococcus marinus (strain NATL1A): ndk (A2BZG4; by sequence model)
- Prochlorococcus marinus (strain NATL2A): ndk (Q46I11; by sequence model)
- Prochlorococcus marinus (strain SARG / CCMP1375 / SS120): ndk (Q7VEG3; by sequence model)
- Prochlorococcus marinus subsp. pastoris (strain CCMP1986 / NIES-2087 / MED4): ndk (Q7V3M8; by sequence model)
- Prosthecochloris aestuarii (strain DSM 271 / SK 413): ndk (B4S573; by sequence model)
- Proteus mirabilis (strain HI4320): ndk (B4EZT7; by sequence model)
- Protochlamydia amoebophila (strain UWE25): ndk2 (Q6MEA7; by sequence model); ndk1 (Q6MEA9; by sequence model)
- Pseudoalteromonas atlantica (strain T6c / ATCC BAA-1087): ndk (Q15R52; by sequence model)
- Pseudoalteromonas translucida (strain TAC 125): ndk (Q3ID15; by sequence model)
- Pseudomonas aeruginosa (strain LESB58): ndk (B7UWI4; by sequence model)
- Pseudomonas aeruginosa (strain UCBPP-PA14): ndk (Q02RW1; by sequence model)
- Pseudomonas entomophila (strain DSM 28517 / CCUG 61470 / CECT 7985 / L48): ndk (Q1IEI5; by sequence model)
- Pseudomonas fluorescens (strain ATCC BAA-477 / NRRL B-23932 / Pf-5): ndk (Q4K6U5; by sequence model)
- Pseudomonas fluorescens (strain Pf0-1): ndk (Q3K7B2; by sequence model)
- Pseudomonas fluorescens (strain SBW25): ndk (C3K1L8; by sequence model)
- Pseudomonas paraeruginosa (strain DSM 24068 / PA7) (Pseudomonas aeruginosa (strain PA7)): ndk (A6V0V6; by sequence model)
- Pseudomonas putida (strain ATCC 47054 / DSM 6125 / CFBP 8728 / NCIMB 11950 / KT2440): ndk (Q88PK1; by sequence model)
- Pseudomonas putida (strain ATCC 700007 / DSM 6899 / JCM 31910 / BCRC 17059 / LMG 24140 / F1): ndk (A5VYT1; by sequence model)
- Pseudomonas putida (strain GB-1): ndk (B0KPI3; by sequence model)
- Pseudomonas putida (strain W619): ndk (B1JDQ6; by sequence model)
- Pseudomonas savastanoi pv. phaseolicola (strain 1448A / Race 6) (Pseudomonas syringae pv. phaseolicola (strain 1448A / Race 6)): ndk (Q48LZ8; by sequence model)
- Pseudomonas syringae pv. syringae (strain B728a): ndk (Q4ZX27; by sequence model)
- Pseudomonas syringae pv. tomato (strain ATCC BAA-871 / DC3000): ndk (Q886Z4; by sequence model)
- Pseudotsuga menziesii (Douglas-fir) (Abies menziesii): (P85929; curator inference); (P85930; curator inference)
- Psychrobacter arcticus (strain DSM 17307 / VKM B-2377 / 273-4): ndk (Q4FTX1; by sequence model)
- Psychrobacter cryohalolentis (strain ATCC BAA-1226 / DSM 17306 / VKM B-2378 / K5): ndk (Q1QD23; by sequence model)
- Psychrobacter sp. (strain PRwf-1): ndk (A5WGQ5; by sequence model)
- Psychromonas ingrahamii (strain DSM 17664 / CCUG 51855 / 37): ndk (A1SZU8; by sequence model)
- Pyrobaculum aerophilum (strain ATCC 51768 / DSM 7523 / JCM 9630 / CIP 104966 / NBRC 100827 / IM2): ndk (Q8ZWY4; by sequence model)
- Pyrococcus abyssi (strain GE5 / Orsay): ndk (Q9UZ13; by sequence model)
- Pyrococcus furiosus (strain ATCC 43587 / DSM 3638 / JCM 8422 / Vc1): ndk (Q8U2A8; by sequence model)
- Pyrococcus horikoshii (strain ATCC 700860 / DSM 12428 / JCM 9974 / NBRC 100139 / OT-3): ndk (O58429; by sequence model)
- Ralstonia nicotianae (strain ATCC BAA-1114 / GMI1000) (Ralstonia solanacearum): ndk (Q8Y033; by sequence model)
- Ralstonia pickettii (strain 12J): ndk (B2U9U5; by sequence model)
- Rattus norvegicus (Rat): Nme6 (O88426; by sequence model); Nme2 (P19804; physiological direction left-to-right; by similarity); Ak1 (P39069; by similarity); Nme1 (Q05982; physiological direction left-to-right; by similarity); Cmpk1 (Q4KM73; by sequence model); Ak8 (Q68FP8; by similarity); Ak4 (Q9WUS0; by similarity)
- Rhizobium etli (strain ATCC 51251 / DSM 11541 / JCM 21823 / NBRC 15573 / CFN 42): ndk (Q2KA61; by sequence model)
- Rhizobium etli (strain CIAT 652): ndk (B3PV77; by sequence model)
- Rhizobium johnstonii (strain DSM 114642 / LMG 32736 / 3841) (Rhizobium leguminosarum bv. viciae): ndk (Q1MIY5; by sequence model)
- Rhizobium leguminosarum bv. trifolii (strain WSM2304): ndk (B5ZWZ6; by sequence model)
- Rhizobium meliloti (strain 1021) (Ensifer meliloti) (Sinorhizobium meliloti): ndk (Q92QX9; by sequence model)
- Rhizobium rhizogenes (strain K84 / ATCC BAA-868) (Agrobacterium radiobacter): ndk (B9JCT4; by sequence model)
- Rhizorhabdus wittichii (strain DSM 6014 / CCUG 31198 / JCM 15750 / NBRC 105917 / EY 4224 / RW1) (Sphingomonas wittichii): ndk (A5V287; by sequence model)
- Rhodococcus erythropolis (strain PR4 / NBRC 100887): ndk (C1A1M0; by sequence model)
- Rhodococcus jostii (strain RHA1): ndk (Q0SH47; by sequence model)
- Rhodococcus opacus (strain B4): ndk (C1AVK4; by sequence model)
- Rhodopirellula baltica (strain DSM 10527 / NCIMB 13988 / SH1): ndk (Q7UJK7; by sequence model)
- Rhodopseudomonas palustris (strain ATCC BAA-98 / CGA009): ndk (Q6N5C3; by sequence model)
- Rhodopseudomonas palustris (strain BisA53): ndk (Q07LG4; by sequence model)
- Rhodopseudomonas palustris (strain BisB18): ndk (Q215R4; by sequence model)
- Rhodopseudomonas palustris (strain BisB5): ndk (Q135Q2; by sequence model)
- Rhodopseudomonas palustris (strain HaA2): ndk (Q2IX70; by sequence model)
- Rhodopseudomonas palustris (strain TIE-1): ndk (B3Q9R4; by sequence model)
- Rhodospirillum centenum (strain ATCC 51521 / SW): ndk (B6IN60; by sequence model)
- Rhodospirillum rubrum (strain ATCC 11170 / ATH 1.1.1 / DSM 467 / LMG 4362 / NCIMB 8255 / S1): ndk (Q2RSC6; by sequence model)
- Rhodovulum sulfidophilum (Rhodobacter sulfidophilus): ndk (P95653; by sequence model)
- Rickettsia africae (strain ESF-5): ndk (C3PM93; by sequence model)
- Rickettsia akari (strain Hartford): ndk (A8GLZ8; by sequence model)
- Rickettsia bellii (strain OSU 85-389): ndk (A8GUR0; by sequence model)
- Rickettsia bellii (strain RML369-C): ndk (Q1RGT0; by sequence model)
- Rickettsia canadensis (strain McKiel): ndk (A8EXC2; by sequence model)
- Rickettsia conorii (strain ATCC VR-613 / Malish 7): ndk (Q92JI4; by sequence model)
- Rickettsia felis (strain ATCC VR-1525 / URRWXCal2) (Rickettsia azadi): ndk (Q4UN87; by sequence model)
- Rickettsia peacockii (strain Rustic): ndk (C4K175; by sequence model)
- Rickettsia prowazekii (strain Madrid E): ndk (Q9ZE91; by sequence model)
- Rickettsia rickettsii (strain Iowa): ndk (B0BW02; by sequence model)
- Rickettsia rickettsii (strain Sheila Smith): ndk (A8GQL6; by sequence model)
- Rickettsia typhi (strain ATCC VR-144 / Wilmington): ndk (Q68XS9; by sequence model)
- Roseiflexus castenholzii (strain DSM 13941 / HLO8): ndk (A7NFF1; by sequence model)
- Roseiflexus sp. (strain RS-1): ndk (A5URD5; by sequence model)
- Roseobacter denitrificans (strain ATCC 33942 / OCh 114) (Erythrobacter sp. (strain OCh 114)) (Roseobacter denitrificans): ndk (Q164H3; by sequence model)
- Rubrobacter xylanophilus (strain DSM 9941 / JCM 11954 / NBRC 16129 / PRD-1): ndk (Q1AVT4; by sequence model)
- Ruegeria pomeroyi (strain ATCC 700808 / DSM 15171 / DSS-3) (Silicibacter pomeroyi): ndk (Q5LQP4; by sequence model)
- Ruegeria sp. (strain TM1040) (Silicibacter sp.): ndk (Q1GI26; by sequence model)
- Saccharolobus islandicus (strain L.S.2.15 / Lassen #1) (Sulfolobus islandicus): ndk (C3MRJ9; by sequence model)
- Saccharolobus islandicus (strain M.14.25 / Kamchatka #1) (Sulfolobus islandicus): ndk (C3MY95; by sequence model)
- Saccharolobus islandicus (strain M.16.27) (Sulfolobus islandicus): ndk (C3MZM4; by sequence model)
- Saccharolobus islandicus (strain M.16.4 / Kamchatka #3) (Sulfolobus islandicus): ndk (C4KIV4; by sequence model)
- Saccharolobus islandicus (strain Y.G.57.14 / Yellowstone #1) (Sulfolobus islandicus): ndk (C3N7P6; by sequence model)
- Saccharolobus islandicus (strain Y.N.15.51 / Yellowstone #2) (Sulfolobus islandicus): ndk (C3NFS7; by sequence model)
- Saccharolobus solfataricus (strain ATCC 35092 / DSM 1617 / JCM 11322 / P2) (Sulfolobus solfataricus): ndk (Q980Q7; by sequence model)
- Saccharophagus degradans (strain 2-40 / ATCC 43961 / DSM 17024): ndk (Q21KT7; by sequence model)
- Saccharopolyspora erythraea (strain ATCC 11635 / DSM 40517 / JCM 4748 / NBRC 13426 / NCIMB 8594 / NRRL 2338): ndk (A4F9J8; by sequence model)
- Saccharum officinarum (Sugarcane): NDPK1 (P93554)
- Salinibacter ruber (strain DSM 13855 / M31): ndk (Q2S3M6; by sequence model)
- Salmonella agona (strain SL483): ndk (B5F1A1; by sequence model)
- Salmonella arizonae (strain ATCC BAA-731 / CDC346-86 / RSK2980): ndk (A9MHL2; by sequence model)
- Salmonella choleraesuis (strain SC-B67): ndk (Q57LI3; by sequence model)
- Salmonella dublin (strain CT_02021853): ndk (B5FR67; by sequence model)
- Salmonella enteritidis PT4 (strain P125109): ndk (B5R585; by sequence model)
- Salmonella gallinarum (strain 287/91 / NCTC 13346): ndk (B5RCZ5; by sequence model)
- Salmonella heidelberg (strain SL476): ndk (B4TD96; by sequence model)
- Salmonella newport (strain SL254): ndk (B4T0Q2; by sequence model)
- Salmonella paratyphi A (strain AKU_12601): ndk (B5BAY2; by sequence model)
- Salmonella paratyphi A (strain ATCC 9150 / SARB42): ndk (Q5PNH7; by sequence model)
- Salmonella paratyphi C (strain RKS4594): ndk (C0PYM7; by sequence model)
- Salmonella schwarzengrund (strain CVM19633): ndk (B4TR98; by sequence model)
- Salmonella typhi: ndk (P65535; by sequence model)
- Salmonella typhimurium (strain LT2 / SGSC1412 / ATCC 700720): ndk (P65534; by sequence model)
- Schistosoma mansoni (Blood fluke): Smp_092750 (A0A3Q0KJ78; by sequence model)
- Schizosaccharomyces pombe (strain 972 / ATCC 24843) (Fission yeast): ndk1 (P49740)
- Serratia proteamaculans (strain 568): ndk (A8GHW9; by sequence model)
- Shewanella amazonensis (strain ATCC BAA-1098 / SB2B): ndk (A1S552; by sequence model)
- Shewanella baltica (strain OS155 / ATCC BAA-1091): ndk (A3D569; by sequence model)
- Shewanella baltica (strain OS185): ndk (A6WNX6; by sequence model)
- Shewanella baltica (strain OS195): ndk (A9L3Q1; by sequence model)
- Shewanella baltica (strain OS223): ndk (B8E9E1; by sequence model)
- Shewanella denitrificans (strain OS217 / ATCC BAA-1090 / DSM 15013): ndk (Q12LK6; by sequence model)
- Shewanella frigidimarina (strain NCIMB 400): ndk (Q080Q3; by sequence model)
- Shewanella halifaxensis (strain HAW-EB4): ndk (B0TNY9; by sequence model)
- Shewanella loihica (strain ATCC BAA-1088 / PV-4): ndk (A3QFC8; by sequence model)
- Shewanella oneidensis (strain ATCC 700550 / JCM 31522 / CIP 106686 / LMG 19005 / NCIMB 14063 / MR-1): ndk (Q8EEU0; by sequence model)
- Shewanella pealeana (strain ATCC 700345 / ANG-SQ1): ndk (A8H2N6; by sequence model)
- Shewanella piezotolerans (strain WP3 / JCM 13877): ndk (B8CMX4; by sequence model)
- Shewanella putrefaciens (strain CN-32 / ATCC BAA-453): ndk (A4Y7C9; by sequence model)
- Shewanella sediminis (strain HAW-EB3): ndk (A8FX96; by sequence model)
- Shewanella sp. (strain ANA-3): ndk (A0KXI2; by sequence model)
- Shewanella sp. (strain MR-4): ndk (Q0HJE6; by sequence model)
- Shewanella sp. (strain MR-7): ndk (Q0HVN6; by sequence model)
- Shewanella sp. (strain W3-18-1): ndk (A1RJ60; by sequence model)
- Shewanella woodyi (strain ATCC 51908 / MS32): ndk (B1KNJ0; by sequence model)
- Shigella boydii serotype 18 (strain CDC 3083-94 / BS512): ndk (B2TXU3; by sequence model)
- Shigella boydii serotype 4 (strain Sb227): ndk (Q31XX2; by sequence model)
- Shigella dysenteriae serotype 1 (strain Sd197): ndk (Q32D44; by sequence model)
- Shigella flexneri: ndk (P0A765; by sequence model)
- Shigella flexneri serotype 5b (strain 8401): ndk (Q0T201; by sequence model)
- Shigella sonnei (strain Ss046): ndk (Q3YZ34; by sequence model)
- Shouchella clausii (strain KSM-K16) (Alkalihalobacillus clausii): ndk (Q5WGT0; by sequence model)
- Sinorhizobium fredii (strain NBRC 101917 / NGR234): ndk (C3M9D7; by sequence model)
- Sinorhizobium medicae (strain WSM419) (Ensifer medicae): ndk (A6U7K1; by sequence model)
- Sodalis glossinidius (strain morsitans): ndk (Q2NS36; by sequence model)
- Solanum lycopersicum (Tomato) (Lycopersicon esculentum): (P47921)
- Sorangium cellulosum (strain So ce56) (Polyangium cellulosum (strain So ce56)): ndk (A9GF63; by sequence model)
- Sphingopyxis alaskensis (strain DSM 13593 / LMG 18877 / RB2256) (Sphingomonas alaskensis): ndk (Q1GSA0; by sequence model)
- Spinacia oleracea (Spinach): (P81766); NDPK2 (Q01402); NDPK1 (Q02254); NDK4 (Q8RXA8)
- Staphylococcus aureus: ndk (P68870; by sequence model)
- Staphylococcus aureus (strain COL): ndk (Q5HFV4; by sequence model)
- Staphylococcus aureus (strain JH1): ndk (A6U1T7; by sequence model)
- Staphylococcus aureus (strain JH9): ndk (A5ISZ7; by sequence model)
- Staphylococcus aureus (strain MRSA252): ndk (Q6GGU2; by sequence model)
- Staphylococcus aureus (strain MSSA476): ndk (Q6G994; by sequence model)
- Staphylococcus aureus (strain MW2): ndk (Q8NWN1; by sequence model)
- Staphylococcus aureus (strain Mu3 / ATCC 700698): ndk (A7X2H3; by sequence model)
- Staphylococcus aureus (strain Mu50 / ATCC 700699): ndk (P68869; by sequence model)
- Staphylococcus aureus (strain N315): ndk (P99068; by sequence model)
- Staphylococcus aureus (strain NCTC 8325 / PS 47): ndk (Q2FYG7; by sequence model)
- Staphylococcus aureus (strain Newman): ndk (A6QH18; by sequence model)
- Staphylococcus aureus (strain USA300 / TCH1516): ndk (A8Z448; by sequence model)
- Staphylococcus aureus (strain USA300): ndk (Q2FGX3; by sequence model)
- Staphylococcus aureus (strain bovine RF122 / ET3-1): ndk (Q2YY87; by sequence model)
- Staphylococcus carnosus (strain TM300): ndk (B9DNV3; by sequence model)
- Staphylococcus epidermidis (strain ATCC 12228 / FDA PCI 1200): ndk (Q8CSI0; by sequence model)
- Staphylococcus epidermidis (strain ATCC 35984 / DSM 28319 / BCRC 17069 / CCUG 31568 / BM 3577 / RP62A): ndk (Q5HP76; by sequence model)
- Staphylococcus haemolyticus (strain JCSC1435): ndk (Q4L6H1; by sequence model)
- Staphylococcus saprophyticus subsp. saprophyticus (strain ATCC 15305 / DSM 20229 / NCIMB 8711 / NCTC 7292 / S-41): ndk (Q49XS3; by sequence model)
- Staphylothermus marinus (strain ATCC 43588 / DSM 3639 / JCM 9404 / F1): ndk (A3DMR9; by sequence model)
- Stenotrophomonas maltophilia (strain K279a): ndk (B2FNQ5; by sequence model)
- Stenotrophomonas maltophilia (strain R551-3): ndk (B4SSW2; by sequence model)
- Streptococcus agalactiae serotype III (strain NEM316): ndk (Q8E5R4; by sequence model)
- Streptococcus agalactiae serotype Ia (strain ATCC 27591 / A909 / CDC SS700): ndk (Q3K1G0; by sequence model)
- Streptococcus agalactiae serotype V (strain ATCC BAA-611 / 2603 V/R): ndk (Q8E031; by sequence model)
- Streptococcus pneumoniae (strain ATCC BAA-255 / R6): ndk (P65537; by sequence model)
- Streptococcus pneumoniae (strain CGSP14): ndk (B2IM38; by sequence model)
- Streptococcus pneumoniae (strain Hungary19A-6): ndk (B1I8R2; by sequence model)
- Streptococcus pneumoniae (strain JJA): ndk (C1CGP2; by sequence model)
- Streptococcus pneumoniae (strain P1031): ndk (C1CMQ6; by sequence model)
- Streptococcus pneumoniae (strain Taiwan19F-14): ndk (C1CTL2; by sequence model)
- Streptococcus pneumoniae serotype 2 (strain D39 / NCTC 7466): ndk (Q04IK8; by sequence model)
- Streptococcus pneumoniae serotype 4 (strain ATCC BAA-334 / TIGR4): ndk (P65536; by sequence model)
- Streptococcus thermophilus (strain ATCC BAA-250 / LMG 18311): ndk (Q5M4M4; by sequence model)
- Streptococcus thermophilus (strain CNRZ 1066): ndk (Q5M011; by sequence model)
- Streptococcus uberis (strain ATCC BAA-854 / 0140J): ndk (B9DSE2; by sequence model)
- Streptomyces avermitilis (strain ATCC 31267 / DSM 46492 / JCM 5070 / NBRC 14893 / NCIMB 12804 / NRRL 8165 / MA-4680): ndk (Q82CA0; by sequence model)
- Streptomyces coelicolor (strain ATCC BAA-471 / A3(2) / M145): ndk (P50589; by sequence model)
- Streptomyces griseus subsp. griseus (strain JCM 4626 / CBS 651.72 / NBRC 13350 / KCC S-0626 / ISP 5235): ndk (B1VXB3; by sequence model)
- Stutzerimonas stutzeri (strain A1501) (Pseudomonas stutzeri): ndk (A4VNX5; by sequence model)
- Sulfolobus acidocaldarius (strain ATCC 33909 / DSM 639 / JCM 8929 / NBRC 15157 / NCIMB 11770): ndk (Q4JAV3; by sequence model)
- Sulfurimonas denitrificans (strain ATCC 33889 / DSM 1251) (Thiomicrospira denitrificans (strain ATCC 33889 / DSM 1251)): ndk (Q30PN2; by sequence model)
- Sulfurisphaera tokodaii (strain DSM 16993 / JCM 10545 / NBRC 100140 / 7) (Sulfolobus tokodaii): ndk (Q976A0; by sequence model)
- Sulfurovum sp. (strain NBC37-1): ndk (A6QBY4; by sequence model)
- Sus scrofa (Pig): AK8 (A0A4X1T4U3; by similarity); AK1 (P00571; by similarity); CMPK1 (Q29561; by sequence model); NME2 (Q2EN76; physiological direction left-to-right; by similarity)
- Symbiobacterium thermophilum (strain DSM 24528 / JCM 14929 / IAM 14863 / T): ndk (Q67NR4; by sequence model)
- Synechococcus elongatus (strain ATCC 33912 / PCC 7942 / FACHB-805) (Anacystis nidulans R2): ndk (P50590; by sequence model)
- Synechococcus sp. (strain ATCC 27144 / PCC 6301 / SAUG 1402/1) (Anacystis nidulans): ndk (Q5N1M1; by sequence model)
- Synechococcus sp. (strain CC9311): ndk (Q0I6J3; by sequence model)
- Synechococcus sp. (strain CC9605): ndk (Q3AGP0; by sequence model)
- Synechococcus sp. (strain CC9902): ndk (Q3AVV5; by sequence model)
- Synechococcus sp. (strain JA-2-3B'a(2-13)) (Cyanobacteria bacterium Yellowstone B-Prime): ndk (Q2JPL4; by sequence model)
- Synechococcus sp. (strain JA-3-3Ab) (Cyanobacteria bacterium Yellowstone A-Prime): ndk (Q2JVI1; by sequence model)
- Synechococcus sp. (strain WH7803): ndk (A5GPE9; by sequence model)
- Synechocystis sp. (strain ATCC 27184 / PCC 6803 / Kazusa): ndk (P74494; by sequence model)
- Syntrophotalea carbinolica (strain DSM 2380 / NBRC 103641 / GraBd1) (Pelobacter carbinolicus): ndk (Q3A2Z3; by sequence model)
- Teredinibacter turnerae (strain ATCC 39867 / T7901): ndk (C5BLW3; by sequence model)
- Thermoanaerobacter pseudethanolicus (strain ATCC 33223 / 39E) (Clostridium thermohydrosulfuricum): ndk (B0KAQ8; by sequence model)
- Thermoanaerobacter sp. (strain X514): ndk (B0K4M4; by sequence model)
- Thermobifida fusca (strain YX): ndk (Q47MU8; by sequence model)
- Thermococcus kodakarensis (strain ATCC BAA-918 / JCM 12380 / KOD1) (Pyrococcus kodakaraensis (strain KOD1)): ndk (Q5JGR7; by sequence model)
- Thermomicrobium roseum (strain ATCC 27502 / DSM 5159 / P-2): ndk (B9L159; by sequence model)
- Thermoplasma acidophilum (strain ATCC 25905 / DSM 1728 / JCM 9062 / NBRC 15155 / AMRC-C165): ndk (Q9HJ59; by sequence model)
- Thermoplasma volcanium (strain ATCC 51530 / DSM 4299 / JCM 9571 / NBRC 15438 / GSS1): ndk (Q97BK5; by sequence model)
- Thermosipho africanus (strain TCF52B): ndk (B7IGM6; by sequence model)
- Thermosipho melanesiensis (strain DSM 12029 / CIP 104789 / BI429): ndk (A6LJZ9; by sequence model)
- Thermosynechococcus vestitus (strain NIES-2133 / IAM M-273 / BP-1): ndk (Q8DM56; by sequence model)
- Thermus thermophilus (strain ATCC 27634 / DSM 579 / HB8): ndk (Q5SLV5; by sequence model)
- Thermus thermophilus (strain ATCC BAA-163 / DSM 7039 / HB27): ndk (Q72GQ0; by sequence model)
- Thioalkalivibrio sulfidiphilus (strain HL-EbGR7): ndk (B8GTN8; by sequence model)
- Thiobacillus denitrificans (strain ATCC 25259 / T1): ndk (Q3SL74; by sequence model)
- Tolumonas auensis (strain DSM 9187 / NBRC 110442 / TA 4): ndk (C4L7J5; by sequence model)
- Treponema pallidum (strain DSM 117211 / Nichols): ndk (O83974; by sequence model)
- Treponema pallidum subsp. pallidum (strain SS14): ndk (B2S4P7; by sequence model)
- Trichlorobacter lovleyi (strain ATCC BAA-1151 / DSM 17278 / SZ) (Geobacter lovleyi): ndk (B3E3P0; by sequence model)
- Trichodesmium erythraeum (strain IMS101): ndk (Q116S1; by sequence model)
- Trichormus variabilis (strain ATCC 29413 / PCC 7937) (Anabaena variabilis): ndk (Q3M7K5; by sequence model)
- Variovorax paradoxus (strain S110): ndk (C5CXG2; by sequence model)
- Verminephrobacter eiseniae (strain EF01-2): ndk (A1WE20; by sequence model)
- Vibrio atlanticus (strain LGP32) (Vibrio splendidus (strain Mel32)): ndk (B7VJT4; by sequence model)
- Vibrio campbellii (strain ATCC BAA-1116): ndk (A7MU38; by sequence model)
- Vibrio cholerae serotype O1 (strain ATCC 39315 / El Tor Inaba N16961): ndk (Q9KTX4; by sequence model)
- Vibrio cholerae serotype O1 (strain ATCC 39541 / Classical Ogawa 395 / O395): ndk (A5F3F7; by sequence model)
- Vibrio cholerae serotype O1 (strain M66-2): ndk (C3LT09; by sequence model)
- Vibrio parahaemolyticus serotype O3:K6 (strain RIMD 2210633): ndk (Q87S20; by sequence model)
- Vibrio vulnificus (strain CMCP6): ndk (Q8DEZ5; by sequence model)
- Vibrio vulnificus (strain YJ016): ndk (Q7MNF4; by sequence model)
- Wigglesworthia glossinidia brevipalpis: ndk (Q8D1Y6; by sequence model)
- Wolbachia pipientis subsp. Culex pipiens (strain wPip): ndk (B3CLT9; by sequence model)
- Wolbachia pipientis wMel: ndk (Q73FY9; by sequence model)
- Wolbachia sp. subsp. Brugia malayi (strain TRS): ndk (Q5GRR9; by sequence model)
- Wolbachia sp. subsp. Drosophila simulans (strain wRi): ndk (C0R4K8; by sequence model)
- Wolinella succinogenes (strain ATCC 29543 / DSM 1740 / CCUG 13145 / JCM 31913 / LMG 7466 / NCTC 11488 / FDC 602W) (Vibrio succinogenes): ndk (Q7M7Z3; by sequence model)
- Xanthobacter versatilis: ndk (A7IHS8; by sequence model)
- Xanthomonas campestris pv. campestris (strain 8004): ndk (Q4UUL4; by sequence model)
- Xanthomonas campestris pv. campestris (strain ATCC 33913 / DSM 3586 / NCPPB 528 / LMG 568 / P 25): ndk (P65539; by sequence model)
- Xanthomonas campestris pv. campestris (strain B100): ndk (B0RT49; by sequence model)
- Xanthomonas citri pv. citri (strain 306): ndk (P65538; by sequence model)
- Xanthomonas euvesicatoria pv. vesicatoria (strain 85-10) (Xanthomonas campestris pv. vesicatoria): ndk (Q3BTW6; by sequence model)
- Xanthomonas oryzae pv. oryzae (strain KACC10331 / KXO85): ndk (Q5GZT2; by sequence model)
- Xanthomonas oryzae pv. oryzae (strain MAFF 311018): ndk (Q2P2S9; by sequence model)
- Xenopus laevis (African clawed frog): nme3.S (A2VD68; physiological direction left-to-right; by similarity); (P70010); (P70011); ak8 (Q5M7G4; by similarity); nme3.L (Q66KP0; physiological direction left-to-right; by similarity); cmpk1 (Q7ZX23; by sequence model)
- Xenopus tropicalis (Western clawed frog) (Silurana tropicalis): nme6 (B3DL53; by sequence model); cmpk1 (Q28H12; by sequence model); ak8 (Q6P618; by similarity)
- Xylella fastidiosa (strain 9a5c): ndk (Q9PG44; by sequence model)
- Xylella fastidiosa (strain M12): ndk (B0U495; by sequence model)
- Xylella fastidiosa (strain M23): ndk (B2I7V6; by sequence model)
- Xylella fastidiosa (strain Temecula1 / ATCC 700964): ndk (Q87B35; by sequence model)
- Yersinia enterocolitica serotype O:8 / biotype 1B (strain NCTC 13174 / 8081): ndk (A1JKR7; by sequence model)
- Yersinia pestis: ndk (Q8ZCT2; by sequence model)
- Yersinia pestis (strain Pestoides F): ndk (A4TMU1; by sequence model)
- Yersinia pestis bv. Antiqua (strain Angola): ndk (A9R806; by sequence model)
- Yersinia pestis bv. Antiqua (strain Antiqua): ndk (Q1C5I4; by sequence model)
- Yersinia pestis bv. Antiqua (strain Nepal516): ndk (Q1CK95; by sequence model)
- Yersinia pseudotuberculosis serotype I (strain IP32953): ndk (Q667Z5; by sequence model)
- Yersinia pseudotuberculosis serotype IB (strain PB1/+): ndk (B2K9Q4; by sequence model)
- Yersinia pseudotuberculosis serotype O:1b (strain IP 31758): ndk (A7FFY5; by sequence model)
- Yersinia pseudotuberculosis serotype O:3 (strain YPIII): ndk (B1JS01; by sequence model)

Literature: PMID:25679041, PMID:1659321, PMID:5925862, PMID:23416111, PMID:9760230, PMID:16957983

Enzyme classification: EC 2.7.4.6, nucleoside-diphosphate kinase
Cross-references: EcoCyc NUCLEOSIDE-DIP-KIN-RXN; MetaCyc NUCLEOSIDE-DIP-KIN-RXN
Rhea entry RHEA:44640. (part 2 of 2)
